ACOT7L: pathway-derived functional interactions
Reactome functional interaction network. Organism: Homo sapiens.

ACOT7L is acted on by [activation] PCTP.